ECT1 (SGD:S000003239)
GO-CAM causal activity model. Organism: Saccharomyces cerevisiae S288C.

Annotated activities:
- ECT1 has ethanolamine-phosphate cytidylyltransferase activity [direct assay: PMID 8982874]
- ECT1 acts in phosphatidylethanolamine biosynthetic process [mutant phenotype: PMID 8982874]
Other statements:
- ECT1 (located in cytoplasm) [high throughput direct assay: PMID 14562095]
- ECT1 (located in nucleus) [high throughput direct assay: PMID 14562095]